cation/acetate symporter
KEGG ortholog K14393
Symbol: actP

Functional classification
KEGG Orthology (KO) > Brite Hierarchies > Protein families: signaling and cellular processes > Transporters
Transporters > Other transporters > Electrochemical potential-driven transporters

Genes in model organisms
Escherichia coli K-12 MG1655: actP
Bacillus subtilis subsp. subtilis 168: ywcA
Pseudomonas aeruginosa PAO1: PA3234

Cross-references
COG: COG4147
GO: 0015123
TC: 2.A.21.7

References
Gimenez R et al. The gene yjcG, cotranscribed with the gene acs, encodes an acetate permease in Escherichia coli. J Bacteriol 185:6448-55 (2003) doi:10.1128/JB.185.21.6448-6455.2003
